David2008 - Genome-scale metabolic network of Aspergillus nidulans (iHD666) (BioModels MODEL1507180016): Reactions with no subsystem (part 1 of 3)
Organism: Aspergillus nidulans
1205 reactions.

1. AN0423.2a
   MTHGXL + NADPH <=> LACAL + NADP  (cell)

2. AN4829.2a
   MTHGXL + NADPH <=> LACAL + NADP  (cell)

3. AN1689.2a
   LACAL + NAD => LAC + NADH  (cell)

4. Dcm_D-Lactate
   LACe <=> LAC  (cell)

5. AN0554.2a
   LACAL + NAD => LAC + NADH  (cell)

6. AN4126.2a
   LACAL + NAD => LAC + NADH  (cell)

7. AN8188.2
   GTP => AHTD + FOR  (cell)

8. 3.1.3.1
   AHTD => DHP + 3 PI  (cell)

9. AN6032.2a
   DHP => AHHMP  (cell)

10. AN6032.2b
   AHHMP + ATP => AHHMD + AMP  (cell)

11. AN6032.2c
   AHHMD + PABA => DHPT + PPi  (cell)

12. 6.3.2.12
   ATP + DHPT + GLU => ADP + DHF + PI  (cell)

13. 1.5.1.3
   DHF + NADPH => NADP + THF  (cell)

14. AN3840.2
   ATP + GLU + THF <=> ADP + PI + THFG  (cell)

15. AN4384.2
   ATP + GLU + THF <=> ADP + PI + THFG  (cell)

16. AN3058.2
   SER + THF <=> GLY + METTHF  (cell)

17. AN1342.2
   ALA + GLX <=> GLY + PYR  (cell)

18. AN1198.2b
   GLY + NAD + THF => CO2 + METTHF + NADH + NH3  (cell)

19. AN1524.2a
   METTHF + NAD => METHF + NADH  (cell)

20. AN2998.2c
   METHF <=> FTHF  (cell)

21. 6.3.3.2
   ATP + FTHF => ADP + MTHF + PI  (cell)

22. AN4443.2b
   HCYS + MTHF => MET + THF  (cell)

23. AN1222.2
   ATP + MET => PI + PPi + SAM  (cell)

24. PROTEIN_syn
   0.095 ALA + 0.044 ARG + 0.046 ASN + 0.046 ASP + 5.168 ATP + 0.011 CYS + 0.08 GLN + 0.08 GLU + 0.094 GLY + 0.02 HIS + 0.045 ILE + 0.069 LEU + 0.057 LYS + 0.014 MET + 0.031 PHE + 0.047 PRO + 0.066 SER + 0.048 THR + 0.018 TRP + 0.028 TYR + 0.064 VAL => 5.168 ADP + 5.168 PI + Protein  (cell)

25. GROWTH
   1.51453 13GLUCAN + 19 ATP + 0.40759 CHIT + 0.00147 CLm + 0.00015 COA + 0.00131 DAGLY + 0.01218 DGDG + 0.02836 DNA + 0.04153 ERGOST + 0.00212 GLYCOGEN + 0.08952 GL + 0.00089 LPC + 0.0028 LPE + 0.00115 MAGLY + 0.05343 MGDG + 0.21333 MNT + 0.01152 PC + 0.02457 PE + 0.00029 PS + 3.50075 Protein + 0.18259 RNA + 0.00428 TAGLY + 0.00015 THF + 0.0083 ZYMST => 19 ADP + 19 PI  (cell)

26. AN8654.2b
   GLY + NAD + THF => CO2 + METTHF + NADH + NH3  (cell)

27. AN1778.2
   METTHF + OIVAL => AKP + THF  (cell)

28. 1.1.1.169
   AKP + NADPH => NADP + PANT  (cell)

29. AN0205.2
   ATP + PANT + bALA => AMP + PNTO + PPi  (cell)

30. AN9446.2
   ATP + PNTO => 4PPNTO + ADP  (cell)

31. 6.3.2.5
   4PPNTO + CTP + CYS => 4PPNCYS + CMP + PPi  (cell)

32. 4.1.1.36
   4PPNCYS => 4PPNTE + CO2  (cell)

33. 2.7.7.3
   4PPNTE + ATP => DPCOA + PPi  (cell)

34. 2.7.1.24
   ATP + DPCOA => ADP + COA  (cell)

35. AN4464.2a
   AICAR + FTHF <=> PRFICA + THF  (cell)

36. AN4464.2b
   PRFICA <=> IMP  (cell)

37. AN0893.2
   ASP + GTP + IMP => ASUC + GDP + PI  (cell)

38. AN6209.2b
   ASUC <=> AMP + FUM  (cell)

39. AN2357.2
   FADH2m + FUM => FADm + SUCC  (cell)

40. AN1396.2
   FADm + GL3P => FADH2m + T3P2  (cell)

41. AN2916.2/AN2332.2/AN1543.2
   FADH2m + FUMm => FADm + SUCCm  (cell)

42. AN6752.2/AN7111.2/AN5646.2a
   ATP + C140 + 7 COA + 7 FADm + 7 NAD => 7 ACCOA + AMP + 7 FADH2m + 7 NADH + PPi  (cell)

43. AN1059.2
   ACCOA + CAR <=> ACAR + COA  (cell)

44. AN5356.2a
   ACAR + CARm => ACARm + CAR  (cell)

45. AN6279.2a
   ACARm + COAm <=> ACCOAm + CARm  (cell)

46. AN8275.2
   ACCOAm + OAm <=> CITm + COAm  (cell)

47. AN6650.2b
   ACCOAm + OAm <=> CITm + COAm  (cell)

48. AN5525.2a
   CITm <=> ACOm  (cell)

49. AN3894.2a
   CITm <=> ACOm  (cell)

50. AN5300.2a
   CITm <=> ACOm  (cell)

51. AN5525.2b
   ACOm <=> ICITm  (cell)

52. AN3894.2b
   ACOm <=> ICITm  (cell)

53. AN5300.2b
   ACOm <=> ICITm  (cell)

54. AN5790.2/AN1003.2a
   ICITm + NADm => AKGm + CO2m + NADHm  (cell)

55. AN5571.2
   AKGm + LIPOm => CO2m + SUCDLIP  (cell)

56. AN4462.2c
   ATPm + CO2m + PYRm => ADPm + OAm + PIm  (cell)

57. AN2295.2/AN7000.2b
   ATPm + COAm + SUCCm <=> ADPm + PIm + SUCCOAm  (cell)

58. AN4914.2b
   ACTPm + ADPm => ACm + ATPm  (cell)

59. AN5626.2c
   ACm + ATPm + COAm => ACCOAm + AMPm + PPIm  (cell)

60. AN6708.2
   ADHLIPOm + COAm <=> ACCOAm + DHLIPOm  (cell)

61. AN1547.2b
   ACCOAm => ACm + COAm  (cell)

62. AN5833.2c
   ACm + ATPm + COAm => ACCOAm + AMPm + PPIm  (cell)

63. AN7722.2a
   ACCOAm + GLUm => COAm + NAGLUm  (cell)

64. AN3466.2
   COAm + SUCDLIP <=> DHLIPOm + SUCCOAm  (cell)

65. AN2295.2/AN7000.2a
   GDPm + PIm + SUCCOAm <=> COAm + GTPm + SUCCm  (cell)

66. AN1409.2b
   2 ACCOAm <=> AACCOAm + COAm  (cell)

67. AN4179.2b
   2 ACCOAm <=> AACCOAm + COAm  (cell)

68. AN5698.2c
   2 ACCOAm <=> AACCOAm + COAm  (cell)

69. AN0259.2b
   AMPm + GTPm <=> ADPm + GDPm  (cell)

70. AN3088.2/AN1523.2/AN0277.2/AN0252.2/AN6232.2/AN1534.2/AN6287.2/AN2315.2/AN6631.2/AN4927.2/AN9455.2/AN1624.2
   ADPm + 3.88 H+_PO + PIm => ATPm + 3.88 H+ PO mit  (cell)

71. AN5271.2b
   ATPm + CO2m + PYRm => ADPm + OAm + PIm  (cell)

72. AN0259.2a
   AMPm + ATPm <=> 2 ADPm  (cell)

73. AN0259.2/AN0067.2a
   AMPm + ITPm <=> ADPm + IDPm  (cell)

74. AN8216.2j
   ATPm + CDPm <=> ADPm + CTPm  (cell)

75. AN4258.2k
   ATPm + CMPm <=> ADPm + CDPm  (cell)

76. AN5166.2a
   CTPm + PAm <=> CDPDGm + PPIm  (cell)

77. AN5661.2b
   CDPDGm + SERm <=> CMPm + PSm  (cell)

78. AN2261.2
   CDPDGm + GL3Pm <=> CMPm + PGPm  (cell)

79. AN6610.2
   PGPm => PGm + PIm  (cell)

80. AN6580.2
   CDPDGm + PGm => CLm + CMPm  (cell)

81. AN0870.2
   PIm <=> PI  (cell)

82. AN2977.2
   PIm <=> PI  (cell)

83. AN0910.2
   PSm => CO2m + PEm  (cell)

84. AN4690.2b
   ATPm + CO2m + PYRm => ADPm + OAm + PIm  (cell)

85. AN6717.2
   MALm + NADm <=> NADHm + OAm  (cell)

86. AN3741.2b
   ETHm + NADm <=> ACALm + NADHm  (cell)

87. AN2286.2c
   ETHm + NADm <=> ACALm + NADHm  (cell)

88. AN8979.2c
   ETHm + NADm <=> ACALm + NADHm  (cell)

89. AN7632.2d
   ETHm + NADm <=> ACALm + NADHm  (cell)

90. AN0554.2c
   ACALm + NADm => ACm + NADHm  (cell)

91. AN5629.2/AN6077.2/AN1728.2/AN2414.2
   4 H+ PO mit + NADHm + Qm => 4 H+_PO + NADm + QH2m  (cell)

92. AN4064.2
   ADP + ATPm + H+_PO + PI => ADPm + ATP + H+ PO mit + PIm  (cell)

93. AN2306.2/AN9479.2/AN0357.2/AN0747.2/AN8273.2/AN5597.2/AN4388.2
   2 FERIm + 4 H+ PO mit + QH2m => 2 FEROm + 4 H+_PO + Qm  (cell)

94. AN4525.2/AN4737.2/AN8118.2/AN2316.2/AN6255.2
   2 FEROm + 4 H+ PO mit + 0.5 O2m => 2 FERIm + 4 H+_PO  (cell)

95. AN0595.2
   2 FERIm + NADPH => 2 FEROm + NADP  (cell)

96. AN3901.2
   2 FERIm + LLACm => 2 FEROm + PYRm  (cell)

97. AN5162.2/AN9403.2
   LIPOm + PYRm => ADHLIPOm + CO2m  (cell)

98. AN7136.2
   GLYm + LIPOm <=> CO2m + SAPm  (cell)

99. AN5206.2
   HICITm + NADm <=> CO2m + NADHm + OXAm  (cell)

100. NON_ENZ_3
   OXAm <=> AKAm + CO2m  (cell)

101. Dmm_CO2
   CO2 <=> CO2m  (cell)

102. AN0554.2i
   LACALm + NADm <=> LLACm + NADHm  (cell)

103. AN1689.2j
   LACALm + NADm <=> LLACm + NADHm  (cell)

104. AN4126.2i
   LACALm + NADm <=> LLACm + NADHm  (cell)

105. AN1923.2b
   GLUm + PYRm <=> AKGm + ALAm  (cell)

106. AN1993.2a
   GLUm + OAm <=> AKGm + ASPm  (cell)

107. AN6048.2a
   GLUm + OAm <=> AKGm + ASPm  (cell)

108. AN8709.2a
   GLUm + OAm <=> AKGm + ASPm  (cell)

109. AN4323.2/AN7878.2/AN5957.2a
   GLUm + OICAPm <=> AKGm + LEUm  (cell)

110. AN4323.2/AN7878.2/AN5957.2b
   GLUm + OMVALm <=> AKGm + ILEm  (cell)

111. Pmm_Oxoglutarate
   AKGm <=> AKG  (cell)

112. AN1990.2
   ACCOA + AKG => COA + HCIT  (cell)

113. AN2248.2
   AKG + GABA => GLU + SUCCSAL  (cell)

114. AN5447.2
   GLU => CO2 + GABA  (cell)

115. AN7278.2
   GLU => CO2 + GABA  (cell)

116. AN6048.2b
   GLU + OA <=> AKG + ASP  (cell)

117. AN1993.2b
   GLU + OA <=> AKG + ASP  (cell)

118. AN8709.2b
   GLU + OA <=> AKG + ASP  (cell)

119. AN1923.2a
   GLU + PYR <=> AKG + ALA  (cell)

120. AN1810.2
   AKG + ORN => GLUGSAL + GLU  (cell)

121. NON_ENZ_4
   GLUGSAL <=> P5C  (cell)

122. AN7387.2a
   NADPH + P5C => NADP + PRO  (cell)

123. AN7451.2
   GLU + NAD <=> AKG + NADH + NH3  (cell)

124. AN1150.2b
   AKG + ORN => GLUGSAL + GLU  (cell)

125. AN4376.2
   GLU + NADP <=> AKG + NADPH + NH3  (cell)

126. AN5134.2
   AKG + GLN + NADH => 2 GLU + NAD  (cell)

127. AN4159.2
   ATP + GLU + NH3 => ADP + GLN + PI  (cell)

128. 4.1.3.-
   CHOR + GLN => ADCHOR + GLU  (cell)

129. 4.-.-.-
   ADCHOR => PABA + PYR  (cell)

130. AN6032.2d
   AHHMP + PABA => DHPT  (cell)

131. AN4462.2b
   ATP + CO2 + PYR => ADP + OA + PI  (cell)

132. AN1918.2a
   ATP + OA => ADP + CO2 + PEP  (cell)

133. AN5746.2
   2PG <=> PEP  (cell)

134. AN5210.2
   ADP + PEP => ATP + PYR  (cell)

135. AN5271.2a
   ATP + CO2 + PYR => ADP + OA + PI  (cell)

136. AN1918.2b
   GTP + OA => CO2 + GDP + PEP  (cell)

137. AN5701.2
   E4P + PEP => 3DDAH7P + PI  (cell)

138. AN0708.2/AN8886.2/AN4350.2a
   3DDAH7P => DQT + PI  (cell)

139. AN0708.2/AN8886.2/AN4350.2b
   DQT => DHSK  (cell)

140. AN0708.2/AN8886.2/AN4350.2c
   DHSK + NADPH => NADP + SME  (cell)

141. AN0708.2/AN8886.2/AN4350.2d
   ATP + SME => ADP + SME5P  (cell)

142. AN0708.2/AN8886.2/AN4350.2e
   PEP + SME5P => 3PSME + PI  (cell)

143. AN5731.2
   3PSME => CHOR + PI  (cell)

144. AN6866.2
   CHOR => PHEN  (cell)

145. EST_4.2.1.51
   PHEN => CO2 + PHPYR  (cell)

146. AN6338.2a
   GLU + PHPYR <=> AKG + PHE  (cell)

147. AN4323.2/AN7878.2/AN5957.2c
   GLU + OMVAL <=> AKG + ILE  (cell)

148. AN4323.2/AN7878.2/AN5957.2d
   GLU + OIVAL <=> AKG + VAL  (cell)

149. AN4323.2/AN7878.2/AN5957.2e
   GLU + OICAP <=> AKG + LEU  (cell)

150. AN8519.2
   AKA + GLU <=> AKG + AMA  (cell)

151. AN2873.2
   NAD + SACP <=> AKG + LYS + NADH  (cell)

152. AN1993.2c
   4HPP + GLU <=> AKG + TYR  (cell)

153. AN6048.2c
   4HPP + GLU <=> AKG + TYR  (cell)

154. Pcm-Oxoglutarate
   AKGe <=> AKG  (cell)

155. Pgm_Oxoglutarate
   AKGg <=> AKG  (cell)

156. P_MalOxg
   AKGm + MAL <=> AKG + MALm  (cell)

157. AN8707.2a
   FUMm <=> MALm  (cell)

158. AN6933.2c
   MALm + NADm => CO2m + NADHm + PYRm  (cell)

159. AN4956.2/AN4430.2a
   OBUTm + PYRm => ABUTm + CO2m  (cell)

160. AN2526.2c
   ABUTm + NADPHm => DHMVAm + NADPm  (cell)

161. AN6346.2b
   DHMVAm => OMVALm  (cell)

162. Pmm_OMVAL
   OMVAL <=> OMVALm  (cell)

163. AN2999.2a
   ICITm + NADPm => AKGm + CO2m + NADPHm  (cell)

164. AN5883.2
   METTHFm + NADPHm => MTHFm + NADPm  (cell)

165. AN1524.2b
   METTHFm + NADPm <=> METHFm + NADPHm  (cell)

166. AN2998.2a
   METTHFm + NADPm <=> METHFm + NADPHm  (cell)

167. AN2998.2b
   METHFm <=> FTHFm  (cell)

168. AN8215.2
   METTHFm + NADPHm => MTHFm + NADPm  (cell)

169. AN0554.2f
   ACALm + NADPm => ACm + NADPHm  (cell)

170. AN2526.2a
   AKPm + NADPHm => NADPm + PANTm  (cell)

171. AN1689.2f
   ACALm + NADPm => ACm + NADPHm  (cell)

172. AN8770.2b
   NADPHm + NAGLUPm => NADPm + NAGLUSm + PIm  (cell)

173. AN4126.2f
   ACALm + NADPm => ACm + NADPHm  (cell)

174. AN2526.2b
   ACLACm + NADPHm => DHVALm + NADPm  (cell)

175. AN6346.2a
   DHVALm => OIVALm  (cell)

176. AN0840.2
   ACCOAm + OIVALm => COAm + IPPMALm  (cell)

177. Pmm_IPPMAL
   IPPMAL <=> IPPMALm  (cell)

178. Pmm_OIVAL
   OIVAL <=> OIVALm  (cell)

179. AN9034.2e
   ACALm + NADPm => ACm + NADPHm  (cell)

180. AN3581.2b
   NADPHm + OTHIOm => NADPm + RTHIOm  (cell)

181. AN4054.2e
   ACALm + NADPm => ACm + NADPHm  (cell)

182. AN5704.2/AN7489.2/AN0150.2/AN7909.2/AN3276.2a
   ACACPm + 4 MALACPm + 8 NADPHm => 4 ACPm + C100ACPm + 4 CO2m + 8 NADPm  (cell)

183. AN1733.2a
   GLUGSALm + NADPm => GLUm + NADPHm  (cell)

184. AN1150.2a
   GLUm + NAGLUSm => AKGm + NAORNm  (cell)

185. AN7722.2b
   GLUm + NAORNm => NAGLUm + ORNm  (cell)

186. AN8770.2a
   ATPm + NAGLUm => ADPm + NAGLUPm  (cell)

187. Pmm_ORN
   ORN <=> ORNm  (cell)

188. Pmm_GLU
   GLU <=> GLUm  (cell)

189. P_AspGlu
   ASPm + GLU <=> ASP + GLUm  (cell)

190. 4.1.1.11
   ASP => CO2 + bALA  (cell)

191. AN4401.2
   ASP + ATP + GLN => AMP + ASN + GLU + PPi  (cell)

192. AN0300.2
   ASN => ASP + NH3  (cell)

193. AN8754.2
   ASP + ATP + GLN => AMP + ASN + GLU + PPi  (cell)

194. AN1891.2
   ASN => ASP + NH3  (cell)

195. AN7479.2b
   ASP + ATP + TRNA => AMP + ASPTRNA + PPi  (cell)

196. AN4550.2b
   ASP + ATP + TRNA => AMP + ASPTRNA + PPi  (cell)

197. AN0314.2
   ASP + ATP + TRNA => AMP + ASPTRNA + PPi  (cell)

198. AN1883.2
   ASP + ATP + CITR <=> AMP + ARGSUCC + PPi  (cell)

199. AN2914.2
   ARGSUCC <=> ARG + FUM  (cell)

200. AN2901.2
   ARG => ORN + Urea  (cell)

201. AN4409.2
   CAP + ORN => CITR + PI  (cell)

202. AN3846.2
   ORN => CO2 + PTRSC  (cell)

203. AN0687.2a
   PTRSC + SAM => 5MTA + SPRMD  (cell)

204. AN0687.2b
   DSAM + SPRMD => 5MTA + SPRM  (cell)

205. AN7656.2b
   ACCOA + SPRM => ASPRM + COA  (cell)

206. AN3580.2c
   ASPRM + O2 => APROA + ASPERMD + H2O2  (cell)

207. AN3580.2a
   ASPERMD + O2 => APROA + APRUT + H2O2  (cell)

208. AN3580.2b
   APRUT + O2 => APROA + GABAL + H2O2  (cell)

209. AN8075.2
   Qm + SPRMD => DAPRP + QH2m  (cell)

210. AN2916.2/AN2332.2/AN8793.2
   Qm + SUCCm <=> FUMm + QH2m  (cell)

211. Pmm_Fumarate
   FUMm <=> FUM  (cell)

212. AN8707.2b
   FUM <=> MAL  (cell)

213. AN5031.2c
   MAL + NAD <=> NADH + OA  (cell)

214. AN6168.2b
   OA => CO2 + PYR  (cell)

215. AN4690.2a
   ATP + CO2 + PYR => ADP + OA + PI  (cell)

216. AN6933.2b
   OA => CO2 + PYR  (cell)

217. AN4888.2a
   PYR => ACAL + CO2  (cell)

218. AN3741.2a
   ETH + NAD <=> ACAL + NADH  (cell)

219. AN2286.2b
   ETH + NAD <=> ACAL + NADH  (cell)

220. AN8979.2b
   ETH + NAD <=> ACAL + NADH  (cell)

221. AN7632.2c
   ETH + NAD <=> ACAL + NADH  (cell)

222. AN0554.2b
   ACAL + NAD => AC + NADH  (cell)

223. AN5626.2b
   AC + ATP + COA => ACCOA + AMP + PPi  (cell)

224. AN1547.2a
   ACCOA => AC + COA  (cell)

225. AN5833.2b
   AC + ATP + COA => ACCOA + AMP + PPi  (cell)

226. 2.3.1.4_AN8706.2
   ACCOA + GA6P <=> COA + NAGA6P  (cell)

227. AN4234.2
   NAGA6P <=> NAGA1P  (cell)

228. AN9094.2
   NAGA1P + UTP <=> PPi + UDPNAG  (cell)

229. AN4566.2
   UDPNAG => CHIT + UDP  (cell)

230. AN8241.2
   CHIT => NAG  (cell)

231. AN4871.2
   CHIT => NAG  (cell)

232. AN5454.2
   CHIT => NAG  (cell)

233. AN9390.2
   CHIT => NAG  (cell)

234. AN1502.2
   CHIT => NAG  (cell)

235. AN2462.2
   CHIT => AC + CHITO  (cell)

236. Dcm_Acetate
   ACe <=> AC  (cell)

237. Dmm_Acetate
   AC => ACm  (cell) Closed in the default model.

238. AN2523.2
   UDPNAG => CHIT + UDP  (cell)

239. AN1555.2
   UDPNAG => CHIT + UDP  (cell)

240. AN7032.2
   UDPNAG => CHIT + UDP  (cell)

241. AN6317.2
   UDPNAG => CHIT + UDP  (cell)

242. AN6318.2
   UDPNAG => CHIT + UDP  (cell)

243. AN4367.2
   UDPNAG => CHIT + UDP  (cell)

244. AN1046.2
   UDPNAG => CHIT + UDP  (cell)

245. AN8565.2
   ACCOA + SER => ASER + COA  (cell)

246. AN1513.2a
   ASER + H2S => AC + CYS  (cell)

247. AN6643.2
   CYS + DTB <=> BT  (cell)

248. AN3150.2
   ATP + CYS + GLU => ADP + GC + PI  (cell)

249. AN4462.2a
   ATP + GC + GLY => ADP + PI + RGT  (cell)

250. AN7632.2b
   FALD + NAD + RGT <=> FGT + NADH  (cell)

251. AN8782.2
   FGT <=> FOR + RGT  (cell)

252. AN8099.2
   OXAL <=> CO2 + FOR  (cell)

253. AN3563.2
   OXAL <=> CO2 + FOR  (cell)

254. AN6525.2a
   FOR + NAD => CO2 + NADH  (cell)

255. AN9114.2
   FALD + NAD <=> FOR + NADH  (cell)

256. Dcm_Formate
   FORe <=> FOR  (cell)

257. Dmm_Formate
   FOR <=> FORm  (cell)

258. AN6525.2b
   FORm + NADm => CO2m + NADHm  (cell)

259. AN2998.2d
   ATPm + FORm + THFm => ADPm + FTHFm + PIm  (cell)

260. AN4174.2
   MTHGXL + RGT <=> LGT  (cell)

261. AN6840.2
   LGT => LAC + RGT  (cell)

262. AN2846.2
   H2O2 + 2 RGT <=> OGT  (cell)

263. AN0932.2
   NADPH + OGT => NADP + RGT  (cell)

264. AN3767.2
   ALA + RGT => ALAGLY + CGLY  (cell)

265. AN2621.2
   AMA + 3 ATP + CYS + VAL => 3 AMP + LLDACV + 3 PPi  (cell)

266. AN2622.2
   LLDACV + O2 => IPN  (cell)

267. AN2623.2
   IPN + PHAC-COA => AMA + COA + PENG  (cell)

268. AN5610.2a
   AMA + ATP + NADPH => AMASA + AMP + NADP + PPi  (cell)

269. AN5601.2
   AMASA + GLU + NADPH <=> NADP + SACP  (cell)

270. AN5610.2b
   AMA + ATP + NADH => AMASA + AMP + NAD + PPi  (cell)

271. AN8057.2a
   ASER + H2S => AC + CYS  (cell)

272. AN5820.2a
   ASER + H2S => AC + CYS  (cell)

273. AN2229.2a
   ACCOA + SER => ASER + COA  (cell)

274. AN2229.2b
   ACCOA + HSER <=> COA + OAHSER  (cell)

275. AN8277.2a
   METH + OAHSER => AC + MET  (cell)

276. AN8277.2b
   H2S + OAHSER => AC + HCYS  (cell)

277. AN3378.2
   HCYS + SAM => MET + SAH  (cell)

278. AN5820.2b
   HCYS + SER => LLCT  (cell)

279. AN7051.2
   LLCT => HCYS + NH3 + PYR  (cell)

280. AN8057.2b
   HCYS + SER => LLCT  (cell)

281. AN1446.2
   LLCT => CYS + NH3 + OBUT  (cell)

282. AN3456.2
   OSLHSER <=> NH3 + OBUT + SUCC  (cell)

283. Pcm_Succinate
   SUCCe <=> SUCC  (cell)

284. Pmm_Succinate
   SUCCm <=> SUCC  (cell)

285. AN1513.2b
   HCYS + SER => LLCT  (cell)

286. AN4443.2a
   HCYS + MTHPTGLU => MET + THPTGLU  (cell)

287. AN8396.2
   PYR => ACAL + CO2  (cell)

288. AN4126.2b
   ACAL + NAD => AC + NADH  (cell)

289. AN1689.2b
   ACAL + NAD => AC + NADH  (cell)

290. AN9034.2a
   ACAL + NAD => AC + NADH  (cell)

291. AN4054.2a
   ACAL + NAD => AC + NADH  (cell)

292. AN0554.2d
   ACAL + NADP => AC + NADPH  (cell)

293. AN1689.2d
   ACAL + NADP => AC + NADPH  (cell)

294. AN4126.2d
   ACAL + NADP => AC + NADPH  (cell)

295. AN9034.2c
   ACAL + NADP => AC + NADPH  (cell)

296. AN4054.2c
   ACAL + NADP => AC + NADPH  (cell)

297. AN0554.2e
   ACAL + NAD => AC + NADH  (cell)

298. AN1689.2e
   ACAL + NAD => AC + NADH  (cell)

299. AN4126.2e
   ACAL + NAD => AC + NADH  (cell)

300. AN9034.2d
   ACAL + NAD => AC + NADH  (cell)

301. AN4054.2d
   ACAL + NAD => AC + NADH  (cell)

302. AN7564.2
   ACAL + GLY => THR  (cell)

303. AN4217.2a
   THR => NH3 + OBUT  (cell)

304. AN3866.2a
   THR => NH3 + OBUT  (cell)

305. AN9064.2g
   NAD + THR => AC + GLY + NADH  (cell)

306. AN5426.2
   ACAL + GLY => THR  (cell)

307. AN2158.2
   NAD + THR => AC + GLY + NADH  (cell)

308. AN6541.2a
   ATP + GLY + PRAM <=> ADP + GAR + PI  (cell)

309. AN5922.2
   FTHF + GAR => FGAR + THF  (cell)

310. AN8121.2
   ATP + FGAR + GLN => ADP + FGAM + GLU + PI  (cell)

311. AN6541.2b
   ATP + FGAM => ADP + AIR + PI  (cell)

312. AN3626.2
   CAIR <=> AIR + CO2  (cell)

313. AN2409.2
   GLU + PHP => 3PSER + AKG  (cell)

314. EST_3.1.3.3
   3PSER => PI + SER  (cell)

315. AN4217.2c
   SER => NH3 + PYR  (cell)

316. Pcm_Pyruvate
   PYRe <=> PYR  (cell)

317. Pmm_Pyruvate
   PYR => PYRm  (cell)

318. AN4956.2/AN4430.2b
   2 PYRm => ACLACm + CO2m  (cell)

319. AN3866.2b
   SER => NH3 + PYR  (cell)

320. AN6231.2/AN5444.2
   IGP + SER => T3P1 + TRP  (cell)

321. AN2875.2a
   FDP <=> T3P1 + T3P2  (cell)

322. AN6900.2
   T3P2 <=> T3P1  (cell)

323. AN8041.2
   NAD + PI + T3P1 <=> 13PDG + NADH  (cell)

324. AN2583.2
   NAD + PI + T3P1 <=> 13PDG + NADH  (cell)

325. AN0648.2a
   NAD + PI + T3P1 <=> 13PDG + NADH  (cell)

326. AN1246.2
   13PDG + ADP <=> 3PG + ATP  (cell)

327. AN8720.2a
   3PG <=> 2PG  (cell)

328. AN6720.2a
   3PG <=> 2PG  (cell)

329. AN3059.2a
   3PG <=> 2PG  (cell)

330. AN8866.2
   3PG + NAD => NADH + PHP  (cell)

331. AN5293.2
   3PG + NAD => NADH + PHP  (cell)

332. AN8720.2b
   13PDG <=> 23PDG  (cell)

333. AN6720.2b
   13PDG <=> 23PDG  (cell)

334. AN3059.2b
   13PDG <=> 23PDG  (cell)

335. AN0688.2a
   R5P + XUL5P <=> S7P + T3P1  (cell)

336. AN3223.2b
   ATP + S7P => ADP + S17P  (cell)

337. AN5604.2b
   S17P => PI + S7P  (cell)

338. AN8551.2a
   R5P + XUL5P <=> S7P + T3P1  (cell)

339. AN8935.2a
   R5P + XUL5P <=> S7P + T3P1  (cell)

340. AN0240.2
   S7P + T3P1 <=> E4P + F6P  (cell)

341. AN2875.2b
   S17P <=> E4P + T3P2  (cell)

342. AN0688.2b
   E4P + XUL5P <=> F6P + T3P1  (cell)

343. AN6037.2a
   G6P <=> F6P  (cell)

344. AN6037.2b
   bDG6P <=> F6P  (cell)

345. AN3223.2a
   ATP + F6P => ADP + FDP  (cell)

346. AN5604.2a
   FDP => F6P + PI  (cell)

347. AN8551.2b
   E4P + XUL5P <=> F6P + T3P1  (cell)

348. AN8935.2b
   E4P + XUL5P <=> F6P + T3P1  (cell)

349. AN0667.2
   MAN6P <=> F6P  (cell)

350. AN1715.2
   MAN6P <=> F6P  (cell)

351. AN5975.2
   F6P + NADH <=> MNT6P + NAD  (cell)

352. 3.1.3.22
   MNT6P => MNT + PI  (cell)

353. AN7590.2c
   MNT + NADP <=> FRU + NADPH  (cell)

354. AN7459.2d
   ATP + FRU => ADP + F6P  (cell)

355. AN5144.2
   ATP + F6P => ADP + F26P  (cell)

356. AN6720.2d
   F26P => F6P + PI  (cell)

357. AN6720.2c
   ATP + F6P => ADP + F26P  (cell)

358. AN6511.2b
   F26P => F6P + PI  (cell)

359. AN6511.2a
   ATP + F6P => ADP + F26P  (cell)

360. AN5794.2
   F6P + GLN => GA6P + GLU  (cell)

361. AN0717.2
   GLU + IMACP => AKG + HISOLP  (cell)

362. AN7044.2
   HISOLP => HISOL + PI  (cell)

363. AN0797.2c
   HISOL + 2 NAD => HIS + 2 NADH  (cell)

364. AN0046.2
   ATP + HIS + HTRNA => AMP + HHTRNA + PPi  (cell)

365. AN3096.2/AN0092.2/AN1743.2/AN1957.2/AN3313.2
   HIS + SAM => MHIS + SAH  (cell)

366. AN2723.2c
   HISOL + 2 NAD => HIS + 2 NADH  (cell)

367. AN5041.2
   4HPP + GLU => AKG + TYR  (cell)

368. AN6338.2b
   4HPP + GLU => AKG + TYR  (cell)

369. AN5817.2
   ATP + GLU => ADP + GLUP  (cell)

370. AN5799.2a
   GLUP + NADH => GLUGSAL + NAD + PI  (cell)

371. AN5799.2b
   GLUP + NADPH => GLUGSAL + NADP + PI  (cell)

372. AN2638.2d
   ATP + FRU => ADP + F6P  (cell)

373. AN8689.2d
   ATP + FRU => ADP + F6P  (cell)

374. AN8113.2c
   MNT + NADP <=> FRU + NADPH  (cell)

375. AN8819.2c
   MNT + NADP <=> FRU + NADPH  (cell)

376. AN2815.2
   MNT + NAD => FRU + NADH  (cell)

377. Pcm_D-Mannitol
   MNTe <=> MNT  (cell)

378. AN4913.2
   PI + XUL5P <=> ACTP + T3P1  (cell)

379. AN4914.2a
   ACTP + ADP => AC + ATP  (cell)

380. AN8551.2c
   FALD + XUL5P <=> GLYN + T3P1  (cell)

381. AN0034.2
   ATP + GLYN => ADP + T3P2  (cell)

382. AN0351.2
   NADH + T3P2 => GL3P + NAD  (cell)

383. AN1216.2
   GL3P => GL + PI  (cell)

384. AN5178.2
   GL + NAD => GLYN + NADH  (cell)

385. AN5563.2b
   GLYN + NADPH => GL + NADP  (cell)

386. AN1868.2
   GL + NAD => GLYN + NADH  (cell)

387. AN1679.2b
   GLYN + NADPH => GL + NADP  (cell)

388. AN0567.2a
   GL + O2 => GLYAL + H2O2  (cell)

389. AN5563.2a
   GLYAL + NADPH => GL + NADP  (cell)

390. AN0567.2b
   GL + O2 => GLYN + H2O2  (cell)

391. AN4829.2c
   GLYN + NADPH => GL + NADP  (cell)

392. AN3741.2c
   GL + NAD => GLYAL + NADH  (cell)

393. AN1679.2a
   GLYAL + NADPH => GL + NADP  (cell)

394. AN2286.2d
   GL + NAD => GLYAL + NADH  (cell)

395. AN4829.2b
   GLYAL + NADPH => GL + NADP  (cell)

396. AN8979.2d
   GL + NAD => GLYAL + NADH  (cell)

397. AN7193.2a
   GLYAL + NADPH => GL + NADP  (cell)

398. AN7632.2e
   GL + NAD => GLYAL + NADH  (cell)

399. AN3916.2
   ATP + GL => ADP + GL3P  (cell)

400. AN5599.2a
   0.0798 C120ACP + 0.0835 C140ACP + 0.1052 C141ACP + 0.7732 C160ACP + 0.139 C161ACP + 0.0991 C162ACP + 0.1355 C170ACP + 0.2765 C180ACP + 0.4377 C181ACP + 0.9546 C182ACP + 0.1805 C183ACP + 0.0148 C200ACP + GL3P => ACP + AGL3P  (cell)

401. AN9408.2/AN9407.2
   ACP + MALCOA <=> COA + MALACP  (cell)

402. AN7873.2/AN7880.2
   ACP + MALCOA <=> COA + MALACP  (cell)

403. AN3381.2/AN3380.2
   ACP + MALCOA <=> COA + MALACP  (cell)

404. AN5904.2/AN9408.2/AN9407.2a
   ACACP + 4 MALACP + 8 NADPH => 4 ACP + C100ACP + 4 CO2 + 8 NADP  (cell)